Ligand: ITGAX+ITGB2
Organism: Homo sapiens

Receptors in cell-cell communication lists:
- ICAM1 (Intercellular adhesion molecule 1): listed by CellPhoneDB (via LIANA), OmniPath ligrecextra; most lists have ligand and receptor the other way round